beta-Glucans
Clarias gariepinus, Comparative Toxicogenomics Database, MeSH D047071

Interactions in context:
- [beta-Glucans co-treated with Chlorpyrifos] results in decreased activity of CAT protein (PMID 32500495)
- beta-Glucans inhibits the reaction [Chlorpyrifos results in decreased activity of CAT protein] (PMID 32500495)
- beta-Glucans inhibits the reaction [Chlorpyrifos results in increased expression of CYP1A mRNA] (PMID 32500495)

Effects on cell and tissue processes:
- [beta-Glucans co-treated with Chlorpyrifos] results in decreased cholesterol homeostasis, in Serum (PMID 32500495)
- [[beta-Glucans co-treated with Chlorpyrifos] results in decreased cholesterol homeostasis] which results in increased abundance of Cholesterol, in Serum (PMID 32500495)
- [beta-Glucans co-treated with Chlorpyrifos] results in decreased erythrocyte homeostasis, in Blood (PMID 32500495)
- [beta-Glucans co-treated with Chlorpyrifos] results in decreased glucose homeostasis, in Serum (PMID 32500495)
- [[beta-Glucans co-treated with Chlorpyrifos] results in decreased glucose homeostasis] which results in increased abundance of Blood Glucose, in Serum (PMID 32500495)
- [beta-Glucans co-treated with Chlorpyrifos] results in increased glutathione metabolic process, in Liver (PMID 32500495)
- [beta-Glucans co-treated with Chlorpyrifos] results in increased glutathione metabolic process, in Gills (PMID 32500495)
- [beta-Glucans co-treated with Chlorpyrifos] results in increased glutathione metabolic process, in Brain (PMID 32500495)
- [beta-Glucans co-treated with Chlorpyrifos] results in increased glutathione metabolic process, in Intestines (PMID 32500495)
- [[beta-Glucans co-treated with Chlorpyrifos] results in increased glutathione metabolic process] which results in decreased abundance of Glutathione, in Liver (PMID 32500495)
- [[beta-Glucans co-treated with Chlorpyrifos] results in increased glutathione metabolic process] which results in decreased abundance of Glutathione, in Gills (PMID 32500495)
- [[beta-Glucans co-treated with Chlorpyrifos] results in increased glutathione metabolic process] which results in decreased abundance of Glutathione, in Brain (PMID 32500495)
- [[beta-Glucans co-treated with Chlorpyrifos] results in increased glutathione metabolic process] which results in decreased abundance of Glutathione, in Intestines (PMID 32500495)
- beta-Glucans inhibits the reaction [Chlorpyrifos results in increased glutathione metabolic process], in Intestines (PMID 32500495)
- beta-Glucans inhibits the reaction [[Chlorpyrifos results in increased glutathione metabolic process] which results in decreased abundance of Glutathione], in Intestines (PMID 32500495)
- [beta-Glucans co-treated with Chlorpyrifos] affects hemoglobin metabolic process, in Blood (PMID 32500495)
- [beta-Glucans co-treated with Chlorpyrifos] results in increased lipid oxidation, in Liver (PMID 32500495)
- [beta-Glucans co-treated with Chlorpyrifos] results in increased lipid oxidation, in Brain (PMID 32500495)
- [beta-Glucans co-treated with Chlorpyrifos] results in increased lipid oxidation, in Intestines (PMID 32500495)
- [[beta-Glucans co-treated with Chlorpyrifos] results in increased lipid oxidation] which results in increased abundance of Malondialdehyde, in Liver (PMID 32500495)
- [[beta-Glucans co-treated with Chlorpyrifos] results in increased lipid oxidation] which results in increased abundance of Malondialdehyde, in Brain (PMID 32500495)
- [[beta-Glucans co-treated with Chlorpyrifos] results in increased lipid oxidation] which results in increased abundance of Malondialdehyde, in Intestines (PMID 32500495)
- beta-Glucans inhibits the reaction [Chlorpyrifos results in increased lipid oxidation], in Liver (PMID 32500495)
- beta-Glucans inhibits the reaction [[Chlorpyrifos results in increased lipid oxidation] which results in increased abundance of Malondialdehyde], in Liver (PMID 32500495)
- [Biological Products co-treated with beta-Glucans co-treated with Chlorpyrifos] results in increased lipid oxidation, in Intestines (PMID 32500495)
- [Biological Products co-treated with beta-Glucans co-treated with Chlorpyrifos] results in increased lipid oxidation, in Brain (PMID 32500495)
- [Biological Products co-treated with beta-Glucans co-treated with Chlorpyrifos] results in increased lipid oxidation, in Gills (PMID 32500495)
- [[Biological Products co-treated with beta-Glucans co-treated with Chlorpyrifos] results in increased lipid oxidation] which results in increased abundance of Malondialdehyde, in Intestines (PMID 32500495)
- [[Biological Products co-treated with beta-Glucans co-treated with Chlorpyrifos] results in increased lipid oxidation] which results in increased abundance of Malondialdehyde, in Brain (PMID 32500495)
- [[Biological Products co-treated with beta-Glucans co-treated with Chlorpyrifos] results in increased lipid oxidation] which results in increased abundance of Malondialdehyde, in Gills (PMID 32500495)
- [beta-Glucans co-treated with Chlorpyrifos] results in decreased monocyte homeostasis, in Blood (PMID 32500495)
- [beta-Glucans co-treated with Chlorpyrifos] results in increased negative regulation of feeding behavior (PMID 32500495)
- beta-Glucans inhibits the reaction [Chlorpyrifos results in increased negative regulation of feeding behavior] (PMID 32500495)
- [beta-Glucans co-treated with Chlorpyrifos] results in increased negative regulation of glutathione peroxidase activity, in Liver (PMID 32500495)
- [beta-Glucans co-treated with Chlorpyrifos] results in increased negative regulation of glutathione peroxidase activity, in Gills (PMID 32500495)
- [beta-Glucans co-treated with Chlorpyrifos] results in increased negative regulation of glutathione peroxidase activity, in Brain (PMID 32500495)
- [beta-Glucans co-treated with Chlorpyrifos] results in increased negative regulation of glutathione peroxidase activity, in Intestines (PMID 32500495)
- beta-Glucans inhibits the reaction [Chlorpyrifos results in increased negative regulation of glutathione peroxidase activity], in Gills (PMID 32500495)
- [beta-Glucans co-treated with Chlorpyrifos] results in increased negative regulation of multicellular organism growth, in Body Regions (PMID 32500495)
- beta-Glucans inhibits the reaction [Chlorpyrifos results in increased negative regulation of multicellular organism growth], in Body Regions (PMID 32500495)
- [beta-Glucans co-treated with Chlorpyrifos] results in increased negative regulation of protein secretion, in Serum (PMID 32500495)
- [beta-Glucans co-treated with Chlorpyrifos] results in decreased neutrophil homeostasis, in Blood (PMID 32500495)
- [Biological Products co-treated with beta-Glucans co-treated with Chlorpyrifos] results in increased positive regulation of glutathione peroxidase activity, in Intestines (PMID 32500495)
- [beta-Glucans co-treated with Chlorpyrifos] results in decreased triglyceride homeostasis, in Serum (PMID 32500495)
- [[beta-Glucans co-treated with Chlorpyrifos] results in decreased triglyceride homeostasis] which results in increased abundance of Triglycerides, in Serum (PMID 32500495)
- [beta-Glucans co-treated with Chlorpyrifos] results in increased very-low-density lipoprotein particle assembly, in Serum (PMID 32500495)
